p-Coumaroyltriacetic acid lactone (cpd08871) in ModelSEED biochemistry

formula C15H12O5, charge 0, mass 271.0; SMILES O=C(/C=C/c1ccc(O)cc1)Cc1cc(=O)cc(O)o1; InChIKey FPJWLDHEMHNCPT-ZZXKWVIFSA-N

Synonyms: 4-coumaroyltriacetate lactone; 4-coumaroyltriacetic acid lactone; p-coumaroyltriacetate lactone

KEGG C12087; MetaCyc CPD-6955

Formed in:
- 3 H+ + 3 Malonyl-CoA + 4-Coumaroyl-CoA => 4 CoA + 3 CO2 + p-Coumaroyltriacetic acid lactone (rxn24463, EC 2.3.1.-)
Consumed in:
- H2O + p-Coumaroyltriacetic acid lactone => H+ + p-coumaroyltriacetate (rxn24317)